Organisms with evidence: Solanum lycopersicum
Source: MetaCyc

Reactions in order:
1. UDP-α-D-glucose + eugenol => eugenyl-O-β-D-glucopyranoside + UDP + H+ (EC 2.4.1.-)
   no enzyme is linked to this step in the database
2. UDP-α-D-xylose + eugenyl-O-β-D-glucopyranoside => eugenol O-β-D-xylopyranosyl-(1->6)-O-β-D-glucopyranoside + UDP + H+ (EC 2.4.1.-)
   no enzyme is linked to this step in the database
3. UDP-α-D-glucose + eugenol O-β-D-xylopyranosyl-(1->6)-O-β-D-glucopyranoside => eugenol 2-O-β-D-glucopyranosyl-(1 -> 2)-[O-β-D-xylopyranosyl-(1 -> 6)]-O-β-D-glucopyranoside + UDP + H+ (EC 2.4.1.-)
   enzyme: eugenol β-primeveroside 2-O-glucosyltransferase [Solanum lycopersicum], encoded by NSGT1 (R9WWA4)
4. UDP-α-D-glucose + methylsalicylate => methylsalicylate-2-O-β-D-glucoside + UDP + H+ (EC 2.4.1.-)
   no enzyme is linked to this step in the database
5. UDP-α-D-xylose + methylsalicylate-2-O-β-D-glucoside => methylsalicylate O-β-D-xylopyranosyl-(1->6)-O-β-D-glucopyranoside + UDP + H+ (EC 2.4.1.-)
   no enzyme is linked to this step in the database
6. UDP-α-D-glucose + methylsalicylate O-β-D-xylopyranosyl-(1->6)-O-β-D-glucopyranoside => methylsalicylate 2-O-β-D-glucopyranosyl-(1 -> 2)-[O-β-D-xylopyranosyl-(1 -> 6)]-O-β-D-glucopyranoside + UDP + H+ (EC 2.4.1.-)
   enzyme: methylsalicylate β-primeveroside 2-O-glucosyltransferase [Solanum lycopersicum], encoded by NSGT1 (R9WWA4)
7. UDP-α-D-glucose + guaiacol => guaiacol O-β-D-glucopyranoside + UDP + H+ (EC 2.4.1.-)
   no enzyme is linked to this step in the database
8. UDP-α-D-xylose + guaiacol O-β-D-glucopyranoside => guaiacol O-β-D-xylopyranosyl-(1->6)-O-β-D-glucopyranoside + UDP + H+ (EC 2.4.1.-)
   no enzyme is linked to this step in the database
9. UDP-α-D-glucose + guaiacol O-β-D-xylopyranosyl-(1->6)-O-β-D-glucopyranoside => guaiacol 2-O-β-D-glucopyranosyl-(1 -> 2)-[O-β-D-xylopyranosyl-(1 -> 6)]-O-β-D-glucopyranoside + UDP + H+ (EC 2.4.1.-)
   enzyme: guaiacol β-primeveroside 2-O-glucosyltransferase [Solanum lycopersicum], encoded by NSGT1 (R9WWA4)

Genes (1): NSGT1

This is the pathway phenylpropanoid volatiles glycoconjugation (tomato)

Identifier: PWY18C3-21
Pathway class: Metabolic Clusters; Phenylpropanoid Derivative Biosynthesis
Linked pathways: guaiacol -> guaiacol biosynthesis; methylsalicylate -> methylsalicylate biosynthesis; eugenol -> eugenol and isoeugenol biosynthesis
Expected taxonomic range: Solanaceae; Magnoliopsida
Expected taxonomic range: Solanaceae; Magnoliopsida
